Presilphiperfolan-8beta-ol (cpd21002) in ModelSEED biochemistry

formula C15H26O, charge 0, mass 222.0; SMILES C[C@@H]1CC[C@H]2C(C)(C)C[C@]3(C)CC[C@@H]1[C@@]23O; InChIKey ZCRYDCBITZERMT-FUQNVFFISA-N

Synonyms: (2aS,4aS,5R,7aS,7bR)-1,1,2a,5-tetramethyldecahydro-7bH-cyclopenta[cd]inden-7b-ol; PSP; probotyrane

KEGG C19756; MetaCyc CPD-11441; ChEBI 60968

Formed in:
- H2O + Farnesyldiphosphate <=> PPi + Presilphiperfolan-8beta-ol (rxn16472, EC 4.2.3.74)
Consumed in:
- 2 O2 + Presilphiperfolan-8beta-ol => Botrydial (rxn20996)
- NADP + Presilphiperfolan-8beta-ol <=> NADPH + H+ + 2-trans,6-trans-Farnesal (rxn35720, EC 1.1.1.71)
- NAD + Presilphiperfolan-8beta-ol <=> NADH + H+ + 2-trans,6-trans-Farnesal (rxn35721, EC 1.1.1.71)
- NADP + Presilphiperfolan-8beta-ol <=> NADPH + 3 H+ + artemisinic aldehyde (rxn35862, EC 1.1.1.71)
- NAD + Presilphiperfolan-8beta-ol <=> NADH + 3 H+ + artemisinic aldehyde (rxn35863, EC 1.1.1.71)
- NADP + Presilphiperfolan-8beta-ol <=> NADPH + H+ + (11R)-dihydroartemisinic aldehyde (rxn35864, EC 1.1.1.71)
- NAD + Presilphiperfolan-8beta-ol <=> NADH + H+ + (11R)-dihydroartemisinic aldehyde (rxn35865, EC 1.1.1.71)